Pathway figure: Inactivation of the germacrene A synthase genes by CRISPR/Cas9 eliminates the biosynthesis of sesquiterpene lactones in Cichorium intybus L.
Paper: Inactivation of the germacrene A synthase genes by CRISPR/Cas9 eliminates the biosynthesis of sesquiterpene lactones in Cichorium intybus L. Katarina Cankar, et al. Plant Biotechnol J. 2021 Dec;19(12):2442-2453. PMC8633505, F1

Caption: Biosynthetic pathway of chicory sesquiterpene lactones. COS, costunolide synthase; FPP, farnesyl pyrophosphate; GAO, germacrene A oxidase; GAS, germacrene A synthase; SQS, squalene synthase.
